Progestins
Mus musculus, Comparative Toxicogenomics Database, MeSH D011372

Progestins results in increased expression of mRNA:
- Elf5 (PMID 20519331)
